Menaquinone biosynthesis in Chlorobium limicola (strain DSM 245 / NBRC 103803 / 6330)

Class: Quinol/quinone metabolism

Member: 2-succinyl-5-enolpyruvyl-6-hydroxy-3-cyclohexene-1-carboxylate synthase, gene menD (Clim_2048), UniProt B3EG68, EC 2.2.1.9
  isochorismate + 2-oxoglutarate + H(+) = 5-enolpyruvoyl-6-hydroxy-2-succinyl-cyclohex-3-ene-1-carboxylate + CO2 [RHEA:25593]
  Cofactors: Mg(2+), Mn(2+), thiamine diphosphate
  Function: Catalyzes the thiamine diphosphate-dependent decarboxylation of 2-oxoglutarate and the subsequent addition of the resulting succinic semialdehyde-thiamine pyrophosphate anion to isochorismate to yield 2-succinyl-5-enolpyruvyl-6-hydroxy-3-cyclohexene-1-carboxylate (SEPHCHC).
  Evidence for the pathway: by sequence model
